superpathway of sulfur amino acid biosynthesis (Saccharomyces cerevisiae)

Organism: Saccharomyces cerevisiae S288C
Source: YeastPathways SGD 22.5

Identifier: PWY-821-1
Pathway class: Amino Acid Biosynthesis
Sub-pathways: homocysteine and cysteine interconversion; L-homocysteine biosynthesis; assimilatory sulfate reduction I
Linked pathways: L-homoserine -> superpathway of L-threonine biosynthesis
References: PMID 9409150

Reaction steps:
1. L-aspartate + ATP => L-aspartyl-4-phosphate + ADP (EC 2.7.2.4; ASPARTATEKIN-RXN)
   enzyme: aspartate kinase, encoded by HOM3 (YER052C)
2. L-aspartyl-4-phosphate + NADPH + H+ <=> NADP+ + phosphate + L-aspartate-semialdehyde (EC 1.2.1.11; ASPARTATE-SEMIALDEHYDE-DEHYDROGENASE-RXN)
   enzyme: aspartic beta semi-aldehyde dehydrogenase, encoded by HOM2 (YDR158W)
3. L-aspartate-semialdehyde + NAD(P)H + H+ => L-homoserine + NAD(P)+ (EC 1.1.1.3; HOMOSERDEHYDROG-RXN)
   enzyme: homoserine dehydrogenase, encoded by HOM6 (YJR139C)
[sulfate activation (for sulfonation)]
4. H+ + sulfate + ATP <=> adenosine 5'-phosphosulfate + diphosphate (EC 2.7.7.4; SULFATE-ADENYLYLTRANS-RXN)
   enzyme: sulfate adenylyltransferase, encoded by MET3 (YJR010W); cofactors: Mg2+; inhibited by adenosine 5'-phosphosulfate (allosteric), AMP (competitive), hydrogen sulfide; evidence: experimental. Note: Sulfate adenylyltransferase catalyzes the first reaction in the yeast sulfate assimilation pathway. This is the first of two sequential sulfate activation reactions. [PMID 9409150, 4582048]
5. adenosine 5'-phosphosulfate + ATP => H+ + 3'-phosphoadenylyl-sulfate + ADP (EC 2.7.1.25; ADENYLYLSULFKIN-RXN)
   enzyme: adenylylsulfate kinase, encoded by MET14 (YKL001C); evidence: experimental
[assimilatory sulfate reduction I]
6. 3'-phosphoadenylyl-sulfate + a reduced thioredoxin => adenosine 3',5'-bisphosphate + sulfite + an oxidized thioredoxin + 2 H+ (EC 1.8.4.8; 1.8.4.8-RXN)
   enzyme: phosphoadenosine phosphosulfate reductase, encoded by MET16 (YPR167C); evidence: experimental, PMID 3060034
7. 5 H+ + sulfite + 3 NADPH => 3 H2O + 3 NADP+ + hydrogen sulfide (EC 1.8.1.2; SULFITE-REDUCT-RXN)
   enzyme: sulfite reductase, encoded by MET10 (YFR030W) + MET5 (YJR137C); cofactors: FAD, FMN, siroheme, an iron-sulfur cluster; inhibited by hydrogen sulfide (noncompetitive), NADP+ (competitive); evidence: experimental
[L-homocysteine biosynthesis]
8. L-homoserine + acetyl-CoA <=> O-acetyl-L-homoserine + coenzyme A (EC 2.3.1.31; HOMOSERINE-O-ACETYLTRANSFERASE-RXN)
   enzyme: homoserine O-acetyltransferase, encoded by MET2 (YNL277W); inhibited by O-phospho-L-homoserine, penicillamine, S-adenosyl-L-methionine, L-cysteine, O-acetyl-L-serine, O-succinyl-L-homoserine, S-adenosyl-L-homocysteine, L-homocysteine, O-acetyl-L-homoserine; evidence: experimental, PMID 3301801. Note: Homoserine O-acetyltransferase catalyzes the synthesis of O-acetylhomoserine, a prerequisite for the formation of homocysteine. [PMID 9409150, 3301801]  The enzyme showed substrate specificity for L-homoserine. D-Homoserine, L-serine, D-serine, L-threonine, and L-hydroxyproline at 10 mM did not serve as substrates. Succinyl-CoA was not a substrate. No inhibition was found by carbonyl reagents, metal ions, or nucleotides tested. [PMID 3301801]
9. O-acetyl-L-homoserine + hydrogen sulfide <=> H+ + L-homocysteine + acetate (EC 2.5.1.49; ACETYLHOMOSER-CYS-RXN)
   enzyme: O-acetylhomoserine sulfhydrylase, encoded by MET17 (YLR303W); cofactors: pyridoxal 5'-phosphate; inhibited by L-homoserine (competitive), L-penicillamine, phenylhydrazine, L-methionine (competitive), O-succinyl-L-homoserine (competitive), semicarbazide, hydroxylamine; Km O-acetyl-L-homoserine 8700 µM; evidence: experimental, PMID 7765825. Note: This is the last committed step of the sulfate assimilation pathway. O-Acetylhomoserine sulfhydrylase catalyzes the incorporation of sulfide into a carbon chain. The enzyme also has O-acetylserine sulfhydrylase activity. [PMID 9409150, 3309562, 795807, 795806]
10. reaction without a stored equation (RXN3O-22)
11. 5-methyltetrahydropteroyl tri-L-glutamate + L-homocysteine <=> L-methionine + tetrahydropteroyl tri-L-glutamate (EC 2.1.1.14; HOMOCYSMET-RXN)
   enzyme: 5-methyltetrahydropteroyltriglutamate—homocysteine S-methyltransferase, encoded by MET6 (YER091C); evidence: experimental, PMID 3542720. Note: Homocysteine methyltransferase catalyzes the synthesis of methionine. [PMID 9409150]   It has been shown that Saccharomyces cerevisiae does not require cobalamin (vitamin B12) for growth, suggesting the use of cobalamin-independent methionine synthase (homocysteine methyltransferase) [PMID 9003798] and reviewed in [PMID 9409150].
   follows step 9
12. ATP + L-methionine + H2O => S-adenosyl-L-methionine + phosphate + diphosphate (EC 2.5.1.6; S-ADENMETSYN-RXN)
   enzyme: methionine adenosyltransferase, encoded by SAM2 (YDR502C); evidence: experimental. Note: S-Adenosylmethionine synthetase 2 is one of two S. cerevisiae enzymes that catalyzes the formation of S-adenosylmethionine. Each enzyme is active independently. [PMID 9409150, 3072475, 1903502]
   enzyme: methionine adenosyltransferase, encoded by SAM1 (YLR180W); cofactors: Mg2+, K+; activated by S-adenosyl-L-methionine; inhibited by GTP (competitive), triphosphate (competitive), cycloleucine (competitive), (2S)-2-aminohex-4-ynoate (competitive), diphosphate (competitive), S-adenosyl-L-methionine, trifluoromethionine (competitive); evidence: experimental. Note: S-Adenosylmethionine synthetase 1 is one of two S. cerevisiae enzymes that catalyzes the formation of S-adenosylmethionine. Each enzyme is active independently. [PMID 9409150, 4552214, 3316224, 194884, 1903502]
[homocysteine and cysteine interconversion]
13. O-acetyl-L-homoserine + L-cysteine => H+ + L-cystathionine + acetate (RXN-721)
   follows step 16
14. L-cystathionine + H2O => ammonium + pyruvate + L-homocysteine (EC 4.4.1.13; CYSTATHIONINE-BETA-LYASE-RXN)
   enzyme: putative cystathionine beta-lyase, encoded by YHR112C
   enzyme: cysteine-S-conjugate beta-lyase, encoded by IRC7 (YFR055W)
   enzyme: cystathionine β-lyase, encoded by STR3 (YGL184C); cofactors: pyridoxal 5'-phosphate; evidence: experimental, PMID 10821189, 22572787
   follows step 15
[L-cysteine biosynthesis III (from L-homocysteine)]
15. L-homocysteine + L-serine <=> H2O + L-cystathionine (EC 4.2.1.22; CYSTATHIONINE-BETA-SYNTHASE-RXN)
   enzyme: cystathionine β-synthase, encoded by CYS4 (YGR155W); cofactors: pyridoxal 5'-phosphate; Km L-serine 1900 µM, L-homocysteine 1000 µM; evidence: experimental, PMID 9346971, 11051561. Note: The specific activity of the yeast enzyme was found to be 597 and 838 U/mg at 30 and 37°C, respectively [PMID 11051561].
16. L-cystathionine + H2O => ammonium + 2-oxobutanoate + L-cysteine (EC 4.4.1.1; CYSTAGLY-RXN)

Genes (23): HOM3, HOM2, HOM6, MET3, MET14, MET16, MET10, MET5, MET2, MET17, MET6, SAM2, SAM1, YHR112C, IRC7, STR3, CYS4, STR2, CYS3, MET7, TRX1, TRX2, TRX3
